A biochemical reaction

Equation:
[Peptide]-glycine + 2 Ascorbate + Oxygen <=> [Peptide]-(2S)-2-hydroxyglycine + 2 Monodehydroascorbate + H2O

Compounds:
- H2O (C00001, H2O)
- Oxygen (C00007, O2)
- Ascorbate (C00072, C6H8O6)
- Monodehydroascorbate (C01041, C6H7O6)
- [Peptide]-glycine (C02303, C4H7N2O3R(C2H2NOR)n)
- [Peptide]-(2S)-2-hydroxyglycine (C03303, C4H7N2O4R(C2H2NOR)n)

Substrate-product pairs:
- [Peptide]-glycine / [Peptide]-(2S)-2-hydroxyglycine (RC01026)

This reaction is [peptide]-glycine,ascorbate:oxygen oxidoreductase (2-hydroxylating).
KEGG reaction R03912

Enzymes:
- peptidylglycine monooxygenase (EC 1.14.17.3)

Cross-references:
- RHEA: 21455
